TUB3 (SGD:S000004593)
Organism: Saccharomyces cerevisiae S288C
Type: Gene Ontology causal activity model

Annotated activities:
- TUB3 acts in nuclear migration along microtubule [PMID 3540600]
- TUB3 acts in homologous chromosome segregation [PMID 3540600]
- TUB3 acts in mitotic sister chromatid segregation [PMID 3540600]
Other statements:
- TUB3 (located in spindle) [PMID 24390141]
- TUB3 (part of tubulin complex) [PMID 3540600]